Lipoprotein biosynthesis (signal peptide cleavage) in Rhodopirellula baltica (strain DSM 10527 / NCIMB 13988 / SH1)

Class: Protein modification

Member: Lipoprotein signal peptidase, gene lspA (RB10374), UniProt Q7UF32, EC 3.4.23.36
  Release of signal peptides from bacterial membrane prolipoproteins. Hydrolyzes -Xaa-Yaa-Zaa-|-(S,diacylglyceryl)Cys-, in which Xaa is hydrophobic (preferably Leu), and Yaa (Ala or Ser) and Zaa (Gly or Ala) have small, neutral side chains.
  Location: Cell inner membrane; Multi-pass membrane protein
  Function: This protein specifically catalyzes the removal of signal peptides from prolipoproteins.
  Evidence for the pathway: by sequence model
